MNXR195597: Thymine transport out via proton antiport (periplasm)

Reaction: PMF [side 1] + thymine [side 2] = PMF [side 2] + thymine [side 1]
Mass and charge balanced. Transport between compartments.
Compounds:
- PMF (MNXM01; mnx:PMF), H, charge 1, SMILES [H+]
- thymine (MNXM1369302; chebi:17821), C5H6N2O2, charge 0, SMILES CC1=CNC(=O)NC1=O

The same reaction in each source database:
- BiGG THYMt3pp (Thymine transport out via proton antiport (periplasm)): H+ [cytosol] + Thymine C5H6N2O2 [periplasm] = Thymine C5H6N2O2 [cytosol] + H+ [periplasm]
- BiGG THYMt3r (Thymine reversible transport via proton antiport): H+ [cytosol] + Thymine C5H6N2O2 [extracellular] = Thymine C5H6N2O2 [cytosol] + H+ [extracellular]
